Pathway: tricarboxylic acid cycle
Organism: Staphylococcus aureus (strain USA300 / TCH1516)

Class: Carbohydrate metabolism

Sub-pathway: succinate from succinyl-CoA (ligase route)
Step 1 of 1: Succinate--CoA ligase [ADP-forming] subunit beta, gene sucC (USA300HOU_1176), UniProt A8Z3S5, EC 6.2.1.5
  succinyl-CoA + ADP + phosphate => succinate + ATP + CoA [RHEA:17661]
  succinyl-CoA + GDP + phosphate => GTP + succinate + CoA [RHEA:22120]
  Cofactors: Mg(2+)
  Evidence for the pathway: by sequence model
